toluene degradation to 2-hydroxypentadienoate (via toluene-cis-diol)

6 reactions in ModelSEED biochemistry, ordered through shared intermediates.

1. toluene,NADH:oxygen oxidoreductase (1,2-hydroxylating) (rxn02539): NADH + O2 + H+ + Toluol => NAD + Toluene-cis-dihydrodiol. EC 1.14.12.11
2. Toluene-cis-1,2-dihydrodiol:NAD+ oxidoreductase (rxn02860): NAD + Toluene-cis-dihydrodiol => NADH + H+ + 3-Methylcatechol. EC 1.3.1.19
3. 3-Methylcatechol:oxygen 2,3-oxidoreductase(decyclizing) (rxn02861): O2 + 3-Methylcatechol => H+ + 2-Hydroxy-6-oxo-hept-2,4-dienoate. EC 1.13.11.2
4. 2-hydroxy-6-oxohepta-2,4-dienoate hydrolase (rxn17395): H2O + 2-Hydroxy-6-oxo-hept-2,4-dienoate => Acetate + H+ + 2-keto-4-pentenoate. EC 3.7.1.-; dG'0 -18.5 +/- 0.5 kcal/mol (eQuilibrator)
5. Methylcatechol 2,3-dioxygenase (rxn42937): O2 + 3-Methylcatechol => H+ + 2-hydroxy-5-methyl-6-oxohexa-2,4-dienoate
6. unnamed reaction (rxn45338): H2O + 2-hydroxy-5-methyl-6-oxohexa-2,4-dienoate => Acetate + H+ + (2Z)-2-hydroxypenta-2,4-dienoate. dG'0 -14.7 +/- 0.7 kcal/mol (eQuilibrator)

Classes: Toluene Degradation; Aromatic Compound Degradation; Degradation/Utilization/Assimilation

Contained in: toluene degradation V (aerobic) (via toluene-cis-diol); superpathway of aerobic toluene degradation; superpathway of aromatic compound degradation via 2-hydroxypentadienoate